Decrease, Calcium currents leads to Disruption, Intracellular calcium mobilization
Key event relationship 1760, AOP-Wiki
Upstream event: Decrease, Calcium currents
Downstream event: Disruption, Intracellular calcium mobilization

Part of:
- L-type calcium channel blockade leading to heart failure via decrease in cardiac contractility (AOP 261)